# The Fusexin1 (Fsx1) Family (TC 1.N.9)

Transporter Classification Database family. Class 1: Channels/Pores; subclass 1.N: . 3 transport systems.

1.N.9.1.1  Fusexin1, Fsx1, of 631 aas and 4 TMSs, 1 at the N-terminus and 3 at the C-terminus. It exhibits fusogenic activity and mediates bilateral cell-cell fusion in mammalian cells. Its existence suggests that eukaryotic fusexins arose from prokaryotic fusexins (Moi et al. 2022).
Example: Fsx1 of an uncultured archaeon
Protein: fsx1 (C0HM55) - Fusexin 1 - Uncultured archaeon

1.N.9.1.2  Uncharacterized protein of 630 aas and 4 TMSs in a 1 (N-terminus) + 3 (C-terminus) TMS arrangement.
Example: Fuxexin homolog of Chlorobi bacterium
Protein: NOZ47386.1 - MAG: hypothetical protein GXO79_11480 - Chlorobi bacterium - 4 TMS

1.N.9.1.3  HAP2/GCS1 fusexin family protein of 605 aas and 3 TMSs, 1 at the N-terminus and 2 at the C-terminus.
Example: Fusexin of Candidatus Marsarchaeota archaeon (mine drainage metagenome)
Protein: MCL4383180.1 - MAG: HAP2/GCS1 family protein - Candidatus Marsarchaeota archaeon - 1 TMS